Schematic representation of the intestinal inflammatory pathway expression altered by Hydryeast supplementation (DHY8) in dextran sodium sulfate (DSS)-induced colitis
Zeolite-Containing Mixture Supplementation Ameliorated Dextran Sodium Sulfate-Induced Colitis in Mice by Suppressing the Inflammatory Bowel Disease Pathway and Improving Apoptosis in Colon Mucosa. Weida Lyu, et al. Nutrients. 2017 May;9(5):467. PMC5452197, F3

Automatic matches of the figure's words to Homo sapiens gene names (unchecked): H1-2, STAT4, IFNG, NOD2
